Organism: Homo sapiens
Source: HGNC, mainclass

Members (4):
1. SDHA, SDHB, SDHC, SDHD

Category: Mitochondrial complex II: succinate dehydrogenase subunits